MNXR160995: Phospholipase A2 (14:0/16:0) (phosphatidylethanolamine)

Reaction: hexadecanoate + 1-tetradecanoyl-sn-glycero-3-phosphoethanolamine = Phosphatidylethanolamine(14:0/16:0) + H2O
Not balanced or not checked.

The same reaction in each source database:
- BiGG PLA2PE_MYRS_PALM_c (Phospholipase A2 (14:0/16:0) (phosphatidylethanolamine)): H+ + Hexadecanoate (n-C16:0) + 1-Acyl-sn-glycero-3-phosphoethanolamine (n-C14:0) = H2O H2O + Phosphatidylethanolamine(14:0/16:0)
